EC 2.7.11.17: Ca2+/calmodulin-dependent protein kinase (BRENDA) (part 3 of 17)

Natural substrates and products (continued):
- isozyme CaMKIIdelta3 is involved in the expression of brain-derive neurotrophic factor, BDNF, in the substantia nigra; Rattus norvegicus [BRENDA reference 666122]
- may be important in cell cycle progression; Schizosaccharomyces pombe [Rasmussen 2000]
- modulating role of CaMK in excitation-contraction coupling in the heart in response to Ca2+ levels, excitation-contraction coupling can be modulated by CaMKII by phosphorylation of several important Ca2+ regulatory proteins in the heart, overview; Mus musculus, Homo sapiens, Oryctolagus cuniculus [Maier 2007]
- protein kinases and protein phosphatases regulate enzyme activities in the cell, overview; eukaryota [Hunter 1995]
- the enzyme is involved in dendritogenesis in cortical neurons and is required for brain-derived neurotropic factor-stimulated dendritic growth, and regulation of dendritic morphogenesis via the lipid-raft-delineated CL3-STEF-RAc pathway contributing to the development of cortical dendrites, overview; Mus musculus [Takemoto-Kimura 2007]
- the enzyme is proposed to play a variety of important roles in brain function; Rattus norvegicus [Hanley 1987]
- the enzyme is regulated by Ca2+/calmodulin binding and reversible phosphorylation, overview, the autonomous, Ca2+/calmodulin-independent activity of autophosphorylated Ca2+/calmodulin-dependent protein kinase IV is required for its role in transcription; Homo sapiens [Chow 2005]
- the phosphatidylinositol-linked dopamine receptor is involved in regulation of CaMK II enzyme activity in the brain; Rattus norvegicus [Zhen 2004]
- additional information; comment, then products: CaM kinase II is strongly phosphorylated by protein kinase A PKA, EC 2.7.11.11, in electrocyte membranes, the activated CaM kinase II 2fold activates the Ca2+ pump and ATPase in the membranes, overview (not stated); Electrophorus electricus [Valverde 2005]
- additional information; comment, then products: CaMK activity is required for efficient induction of osteoclast differentiation and bone resorption by receptor activator of nuclear factor kappa B ligand, RANKL, overview (not stated); Mus musculus, Mus musculus C57/Bl [Ang 2007]
- ATP + a protein -> ADP + a phosphoprotein; eukaryota, Mammalia, Homo sapiens, Mus musculus [Hunter 1995, Kemp 1994, Kemp 1991, Deguchi 2008, Monteiro 2008, Luo 2008, Chen 2009, Matsumoto 2008b, Naz 2016a]
- ATP + a protein -> ADP + a phosphoprotein (the enzyme phosphorylates e.g. the synaptic vesicle-associated protein synapsin 1 and synapsin 2); Mammalia [Johnson 1996]
- ATP + Akt -> ADP + phosphorylated Akt (the enzyme (CaMKK2) directly phosphorylates Akt at Thr308); Homo sapiens [Gocher 2017]
- ATP + Blc10 -> ADP + phosphorylated Blc10 (Bcl10 is essential for antigen receptor-induced NF-kappaB activation, interleukin-2 production, and T-cell proliferation but is not required for TCR-induced tyrosine phosphorylation, calcium flux, or extracellular signal-regulated kinase activation); Homo sapiens [Ishiguro 2006]
- ATP + Ca2+/calmodulin-dependent protein kinase I -> ADP + phosphorylated Ca2+/calmodulin-dependent protein kinase I (the enzyme is a member of the CaMK cascade that mediates the response to intracellular Ca2+ elevation. Ca2+/calmodulin-dependent protein kinase kinase phosphorylates and activates Ca2+/calmodulin-dependent protein kinase I and Ca2+/calmodulin-dependent protein kinase IV, which directly activate transcription factors); Homo sapiens [Kukimoto-Niino 2011]
- ATP + Ca2+/calmodulin-dependent protein kinase IV -> ADP + phosphorylated Ca2+/calmodulin-dependent protein kinase IV (the enzyme is a member of the CaMK cascade that mediates the response to intracellular Ca2+ elevation. Ca2+/calmodulin-dependent protein kinase kinase phosphorylates and activates Ca2+/calmodulin-dependent protein kinase I and Ca2+/calmodulin-dependent protein kinase IV, which directly activate transcription factors); Homo sapiens [Kukimoto-Niino 2011]
- ATP + Cabin1 -> ADP + phosphorylated Cabin1 (a transcriptional corepressor of myocyte enhancer factor 2, phosphorylation by CaMKIV creates a docking site for protein 14-3-3, which causes nuclear export, CaMKIV regulates nuclear export of Cabin1 during Ca2+-dependent T-cell activation, regulation overview); Homo sapiens [Pan 2005]
- ATP + caldesmon -> ADP + caldesmon phosphate; Bos taurus, Gallus gallus [Scott-Woo 1988, Ngai 1984, Ikebe 1990]
- ATP + caldesmon -> ADP + caldesmon phosphate (caldesmon plays a role in the regulation of smooth muscle contraction); Gallus gallus [Scott-Woo 1988, Ngai 1985, Krymsky 1999]
- ATP + cAMP response element-binding protein -> ADP + phosphorylated cAMP response element-binding protein (CaMKIV activates CREB by phosphorylation and stimulates CREB-mediated transcription); Mus musculus [Anderson 2004]
- ATP + cAMP response element-binding protein -> ADP + phosphorylated cAMP response element-binding protein (i.e. CREB, phosphorylation by CaMK II at Ser133); Rattus norvegicus [Zhen 2004]
- ATP + cAMP-response element binding protein -> ADP + phosphorylated cAMP-response element binding protein (i.e. CREB, phosphorylation by CaMKII and CaMKIV at Ser133); Rattus norvegicus [Zhang 2004]
- ATP + cAMP-response element binding protein -> ADP + phosphorylated cAMP-response element binding protein (i.e. CREB, phosphorylation by CaMKII and CaMKIV at Ser133, and phosphorylation by CaMKII at Ser142); Mus musculus, Homo sapiens, Sus scrofa, Oryctolagus cuniculus [Zhang 2004]
- ATP + cAMP-responsive element-binding protein -> ADP + phosphorylated cAMP-responsive element-binding protein (i.e. CREB, CaM kinase II, as part of the Ca2+ and CaMK signaling cascade, regulates the phosphorylation of CREB of spinal cord in rats following noxious stimulation, e.g. by capsaicin injection); Rattus norvegicus [Fang 2005]
- ATP + CARMA1 -> ADP + phosphorylated CARMA1 (CaMKII is a modulator of CARMA1-mediated NF-kappaB activation, overview); Homo sapiens [Ishiguro 2006]
- ATP + CREB1 protein -> ADP + phosphorylated CREB1 protein; Homo sapiens [Hoda 2016]
- ATP + dystrophin Dp71d -> ADP + phosphorylated dystrophin Dp71d (the phosphorylation process involves protein kinase C, EC 2.7.11.13, CAMKII-mediated phosphorylation modulates the Dp71 nuclear localization); Rattus norvegicus [Calderilla-Barbosa 2006]
- ATP + Emi2 -> ADP + phosphorylated Emi2 (an APC/C repressor, inactivation); Mus musculus [Medvedev 2014]
- ATP + glutamate receptor subunit GluR1 -> ADP + phosphorylated glutamate receptor subunit GluR1 (low activity, CaMKII, membrane localization of GluR1 restricts its phosphorylation); Homo sapiens [Tsui 2006]
- ATP + glutamate receptor subunit NR2B -> ADP + phosphorylated glutamate receptor subunit NR2B (low activity, CaMKII); Homo sapiens [Tsui 2006]
- ATP + histone deacetylase 4 -> ADP + phosphorylated histone deacetylase 4 (the enzyme may facilitate transcription factor activities by the neutralization of histone deacetylase 4 by phosphorylation, which may contribute to the phenotypic plasticity of gastrointestinal smooth muscle cells); Rattus norvegicus [Perrino 2011]
- ATP + human cardiac sodium channel NaV1.5 -> ADP + phosphorylated human cardiac sodium channel NaV1.5 (the intracellular loop between domains 1 and 2 of cardiac sodium channel NaV1.5 is phosphorylated specifically at the Ser516 and Thr594 sites. The phosphorylation status of Ser516 and Thr594 on cardiac sodium channel NaV1.5, is an important mediator of the enzyme-dependent negative shift in cardiac sodium channel NaV1.5); Rattus norvegicus [Ashpole 2012]
- ATP + I-kappaB -> ADP + phosphorylated I-kappaB (substrate of CaM-KII in T-lymphocytes and neurons, phosphorylation leads to activation of I-kappa B, which mediates activation of NF-kappaB); Mus musculus, Homo sapiens, Rattus norvegicus [Rodriguez-Mora 2005b]
- ATP + Kir6.2 subunit of cardiac ATP-sensitive potassium channel -> ADP + phosphorylated Kir6.2 subunit of cardiac ATP-sensitive potassium channel (phosphorylation of Kir6.2 subunit of cardiac ATP-sensitive potassium channel promotes endocytosis of cardiac ATP-sensitive potassium channels); Mus musculus [Sierra 2013]
- ATP + L-seryl-[protein] -> ADP + O-phospho-L-seryl-[protein]; Laodelphax striatellus, Sogatella furcifera, Nilaparvata lugens [Wang 2019]
- ATP + L-type Ca2+ channel -> ADP + phosphorylated L-type Ca2+ channel (inactivation, leading to increased Ca2+ channel open probability and increased arrhytmias); Mus musculus, Homo sapiens, Oryctolagus cuniculus [Maier 2007]
- ATP + MAP2 -> ADP + phosphorylated MAP2; Rattus norvegicus [Yamauchi 2005]
- ATP + MEF-2A -> ADP + phosphorylated MEF-2A (phosphorylation by CaMKIV); Mus musculus [Zhang 2004]
- ATP + MEF-2C -> ADP + phosphorylated MEF-2C (phosphorylation by CaMKIV); Mus musculus [Zhang 2004]
- ATP + MEF-2D -> ADP + phosphorylated MEF-2D (phosphorylation by CaMKIV); Mus musculus [Zhang 2004]
- ATP + microtubule affinity regulating kinase 2 -> ADP + phosphorylated microtubule affinity regulating kinase 2 (CaMKIalpha/microtubule affinity regulating kinase 2 signaling cascade mediates calcium-dependent neurite outgrowth/axonal extension); Rattus norvegicus [Uboha 2007]
- ATP + Na+-channel -> ADP + phosphorylated Na+-channel (isozyme CaMKIIdelta increases persistent/late inward INa and intracellular Na+ concentration regulazing Na+ channel activity, CaMKII expression is increased in heart failure and may be involved in Na+ channel regulation alterations via calmodulin, overview); Mus musculus [Wagner 2006]
- ATP + NADPH oxidase 5 -> ADP + phosphoraletd NADPH oxidase 5 (the enzyme mediates the phosphorylation and activation of NADPH oxidase 5. The ability of Ca2+/calmodulin-dependent protein kinase to regulate NADPH oxidase 5 activity may be significant in the regulation of production of reactive oxygen species that occurs downstream of calcium-mobilizing agonists such as angiotensin II. Of these phosphorylation sites, mutation of only Ser475 to alanine prevents Ca2+/calmodulin-dependent protein kinase-induced increases in activity of NADPH oxidase 5); Homo sapiens [Pandey 2011]
- ATP + neuronal nitric-oxide synthase -> ADP + phosphorylated neuronal nitric-oxide synthase (phosphorylation at Ser741 by CaM-K Ialpha, wild-type and truncation mutant 1-293 inhibits neuronal nitric-oxide synthase, nNOS, no substrate of CaM-K IIalpha and CaM-K IV); Rattus norvegicus [Song 2004]
- ATP + NFkappaB -> ADP + phosphorylated NFkappaB (the nuclear CaMKII does not phosphorylate, in contrast to the cytoplasmic isozyme, CREB at S133 and NFkappaB at S536); Mus musculus [Li 2006]
- ATP + NHE-1 -> ADP + phosphorylated NHE-1 (phosphorylation by CaMKII is regulated by phosphatase PP1 which is associated with the exchanger); Rattus norvegicus [Mattiazzi 2007]
- ATP + Notch1 protein -> ADP + phosphorylated Notch1 protein (phosphorylation of Notch1 intracellular domain inhibits the proteasomal degradation of Notch1 intracellular domain through Fbw7 ubiquitin-protein ligase complex. Upregulated Notch1 intracellular domain accelerates osteoclast differentiation); Mus musculus [Choi 2013]
- ATP + phospholamban -> ADP + phosphorylated phospholamban; Homo sapiens [Huynh 2011]
- ATP + phospholamban -> ADP + phosphorylated phospholamban (phosphorylation by CaMKII activates the sarcoplasmic reticulum Ca2+-ATPase, increasing both the rate of Ca2+ clearance from the myoplasm and the frequency of localized Ca2+ release events from intracellular stores); Rattus norvegicus [Perrino 2011]
- ATP + PLB -> ADP + phosphorylated PLB (a regulatory protein in Ca2+ signaling); Mus musculus [Maier 2007]
- ATP + PLN -> ADP + phosphorylated PLN (phosphorylation contributes to mechanical recovery from acidosis by inhibiting SERCA2a inhibition); Rattus norvegicus [Mattiazzi 2007]
- ATP + protein CREB -> ADP + phosphorylated protein CREB (CaMKII regulates the phosphorylation of CREB in NMDA-induced retinal neurotoxicity); Rattus norvegicus [Takeda 2007]
- ATP + protein CREB -> ADP + phosphorylated protein CREB (the nuclear CaMKII does not phosphorylate, in contrast to the cytoplasmic isozyme, CREB at S133 and NFkappaB at S536); Mus musculus [Li 2006]
- ATP + protein CREB; comment, then products: activation by phosphorylation ADP + phosphorylated protein CREB; Mus musculus, Mus musculus C57/Bl [Ang 2007]
- ATP + protein ERK; comment, then products: activation by phosphorylation ADP + phosphorylated protein ERK; Mus musculus, Mus musculus C57/Bl [Ang 2007]
- ATP + protein HDAC -> ADP + phosphorylated protein HDAC (phosphorylation by nuclear CaMKII results in HDAC translocation from nucleus to cytoplasm); Mus musculus [Li 2006]
- ATP + protein PLB -> ADP + phosphorylated protein PLB (a regulatory protein in Ca2+ signaling); Homo sapiens, Oryctolagus cuniculus [Maier 2007]
- ATP + protein PLN -> ADP + phosphorylated Pprotein LN (PLN regulation through phosphorylation by CaMKII at Thr17); Mus musculus [Li 2006]
- ATP + protein RyR -> ADP + phosphorylated protein RyR (a regulatory protein in Ca2+ signaling); Homo sapiens, Oryctolagus cuniculus [Maier 2007]
- ATP + PSD-95 -> ADP + phosphorylated PSD-95 (high activity, CaMKII, smaller synapses show greater variability in PSD-95 phosphorylation); Homo sapiens [Tsui 2006]
- ATP + Raf-1 protein -> ADP + phosphorylated Raf-1 protein (the enzyme phosphorylates Raf-1 at Ser338 and mediates Ras-stimulated Raf-1 activation); Rattus norvegicus [Salzano 2012]
- ATP + ryanodine receptor type 2 -> ADP + phosphorylated ryanodine receptor type 2 (i.e. RyR2); Homo sapiens [Fischer 2013]
- ATP + RyR -> ADP + phosphorylated RyR (a regulatory protein in Ca2+ signaling); Mus musculus [Maier 2007]
- ATP + S6-kinase -> ? (step of a protein kinase cascade initiated by insulin in a yet unidentified manner); Xenopus sp. [Sturgill 1988]
- ATP + Stargazin -> ADP + phosphorylated Stargazin (high activity, CaMKII, phosphatases limit phosphorylation of stargazin); Homo sapiens [Tsui 2006]
- ATP + synapsin -> ADP + phosphorylated synapsin; Rattus norvegicus [Yamauchi 2005]
- ATP + synapsin-1 -> ADP + phopshorylated synapsin-1; Homo sapiens [Magupalli 2013]
- ATP + synGAP -> ADP + phosphorylated synGAP (regulation and activation of the neuron-specific Ras GTPase-activating protein, synGAP, by phosphorylation through CaMKII in the postsynaptic density fraction of the forebrain, synGAP is part of the signaling complex attached to the cytoplasmic tail of the N-methyl-D-aspartate-type glutamate receptor, overview); Rattus norvegicus [Oh 2004]
- ATP + tau protein -> ADP + phosphorylated tau protein (phosphorylation at Ser416 by CaM kinase II is high in early stages of brain development); Rattus norvegicus [Yamamoto 2005]
- ATP + tau protein -> ADP + phosphorylated tau protein (phosphorylation at Ser416 by CaM kinase II is high in early stages of brain development, CaM kinase II is involved in the accumulation of tau in neuronal soma in Alzheimer's disease brain); Homo sapiens [Yamamoto 2005]
- ATP + vimentin -> ADP + phosphorylated vimentin (specific phosphorylation by CaMKII at Ser82); Homo sapiens [Tsui 2005]

Substrates and products:
- CaM-K1delta performs autophosphorylation in a Ca2+/calmodulin-dependent manner which has no impact on its kinase activity; Homo sapiens [Ishikawa 2003]
- CaMKII induces changes of Na+ channel gating; Cavia porcellus [Aiba 2010]
- CaMKII is a multifunctional enzyme; Mus musculus, Homo sapiens, Rattus norvegicus, Sus scrofa, Oryctolagus cuniculus [Zhang 2004]
- CaMKII performs autophosphorylation; Rattus norvegicus, Mus musculus [Yamagata 2004, Skibinska-Kijek 2008]
- CaMKII performs autophosphorylation at Thr286; Rattus norvegicus [Hudmon 2005]
- CaMKII performs autophosphorylation, and may also regulate Na+ channels, overview; Mus musculus, Homo sapiens, Oryctolagus cuniculus [Maier 2007]
- CaMKIIgamma G2 autophosphorylates in the presence of Ca2+/calmodulin and ATP; Rattus norvegicus [Gangopadhyay 2008]
- CaMKIIgamma is activated by autophosphorylation; Homo sapiens [Si 2008]
- CaMKIIgamma possesses an intrinsic autophosphorylating activity, which renders the enzyme insensitive to changes in intracellular Ca2+ level; Mus musculus [Medvedev 2014]
- Thr286-autophosphorylation is antagonistic to CaMKII clustering; Rattus norvegicus [Grant 2008]
- activated/autophosphorylated CaMKII does not bind to voltage-gated calcium channel subunits beta3 or beta4 subunits; Rattus norvegicus [Grueter 2008]
- caldesmon is not a substrate of smooth-muscle myosin light-chain kinase; Gallus gallus [Ngai 1985]
- cytoskeletal proteins, e.g. vinculin, filamin, fodrin or neurofilament protein; Rattus norvegicus [Schulman 1985]
- generation of Ca2+-independent autonomous activity by Thr286 autophosphorylation; Mus musculus [Coultrap 2010]
- isozyme CaMKI is activated upon phosphorylation by CaMK kinase on Thr-177 located in activation loop; Homo sapiens [Ishida 2008]
- isozyme CaMKII is activated upon autophosphorylation on Thr-286 located in autoinhibitory domain; Homo sapiens [Ishida 2008]
- isozyme CaMKIV is activated upon phosphorylation by CaMK kinase on Thr-196 located in activation loop; Homo sapiens [Ishida 2008]
- isozyme of calmodulin-dependent multifunctional protein kinase II in smooth-muscle; Gallus gallus [Ikebe 1990]
- isozyme-selective CaMKII binding sequence for interaction with ligand proteins, overview; Mus musculus, Rattus norvegicus, Sus scrofa, Xenopus laevis [Robison 2005]
- no activity with casein, bovine serum albumin, and light chains of various myosins from Dictyostelium, scallop, Mytilis, and chicken; Physarum polycephalum, Physarum polycephalum Ng-1 [Nakamura 2005]
- no substrates are bovine cardiac C-protein, bovine brain fodrin, rabbit skeletal muscle glycogen synthase, phosphorylase B, troponon (I + T + C), actin, tropomyosin, smooth muscle actin, filamin, vinculin, alpha-actinin, protamine or phosvitin; Gallus gallus [Scott-Woo 1988]
- no substrates are protamine; Rattus norvegicus [Boulton 1991, Hoshi 1989]
- phosphorylase b; Rattus norvegicus [Hoshi 1989]
- poor or no substrates are kinesin, myosin I, phosvitin, ATP-citrate lyase; Rattus norvegicus [Boulton 1991]
- small C-terminal domain phosphatase-3 dephosphorylates CaMKIIgamma G2, the dephosphorylation is site-specific, excluding the Thr287 associated with Ca2+/calmodulin-independent activation of the kinase, as a result the autonomous activity of CaMKIIgamma G-2 is not affected by the phosphatase activity of small C-terminal domain phosphatase-3; Rattus norvegicus [Gangopadhyay 2008]
- substrate specificity; eukaryota [Kemp 1991]
- substrate specificity and binding structure, the enzyme depends on basic residues for substrate recognition, autoregulation by a pseudosubstrate mechanism, overview; Mammalia [Kemp 1994]
- the C-terminal region of rat CaMKIV, which is absent from Danio rerio CaMKIV, is involved in the regulation of both its substrate specificity and its susceptibility to dephosphorylation by nuclear CaMK phosphatase; Danio rerio [Nimura 2010]
- the enzyme performs Ca2+/calmodulin-dependent autophosphorylation; Nicotiana tabacum [Ma 2004]
- the enzyme performs Ca2+/calmodulin-dependent autophosphorylation at a Ser residue; Candida albicans [Dhillon 2003]
- the enzyme performs autophosphorylation; Mus musculus [von Hertzen 2005]

References:
[Schulman 1985] Schulman, H.; Kuret, J.; Bennett Jefferson, A.; Nose, P.S.; Spitzer, K.H. Ca2+/calmodulin-dependent microtubule-associated protein 2 kinase: broad substrate specificity and multifunctional potential in diverse tissues (1985), Biochemistry, 24, 5320-5327.
[Boulton 1991] Boulton, T.G.; Gregory, J.S.; Cobb, M.H. Purification and properties of extracellular signal-regulated kinase 1, an insulin-stimulated microtubule-associated protein 2 kinase (1991), Biochemistry, 30, 278-286.
[Hoshi 1989] Hoshi, M.; Nishida, E.; Sakai, H. Characterization of a mitogen-activated, Ca2+-sensitive microtubule-associated protein-2 kinase (1989), Eur. J. Biochem., 184, 477-486.
[Sturgill 1988] Sturgill, T.W.; Ray, L.B.; Erikson, E.; Maller, J.L. Insulin-stimulated MAP-2 kinase phosphorylates and activates ribosomal protein S6 kinase II (1988), Nature, 334, 715-718.
[Hunter 1995] Hunter, T. Protein kinases and phosphatases: the yin and yang of protein phosphorylation and signaling (1995), Cell, 80, 225-236.
[Kemp 1994] Kemp, B.E.; Parker, M.W.; Hu, S.; Tiganis, T.; House, C. Substrate and pseudosubstrate interactions with protein kinases: determinants of specificity (1994), Trends Biochem. Sci., 19, 440-444.
[Johnson 1996] Johnson, L.N.; Noble, M.E.M.; Owen, D.J. Active and inactive protein kinases: structural basis for regulation (1996), Cell, 85, 149-158.
[Kemp 1991] Kemp, B.E.; Pearson, R.B.; House, M. Pseudosubstrate-based peptide inhibitors (1991), Methods Enzymol., 201, 287-304.
[Hanley 1987] Hanley, R.M.; Means, A.R.; Ono, T.; Kemp, B.E.; Burgin, K.E.; Waxham, N.; Kelly, P.T. Functional analysis of a complementary DNA for the 50-kilodalton subunit of calmodulin kinase II (1987), Science, 237, 293-297.
[Rasmussen 2000] Rasmussen, C.D. Cloning of a calmodulin kinase I homologue from Schizosaccharomyces pombe (2000), J. Biol. Chem., 275, 685-690.
[Scott-Woo 1988] Scott-Woo, G.C.; Walsh, M.P. Autophosphorylation of smooth-muscle caldesmon (1988), Biochem. J., 252, 463-472.
[Ngai 1984] Ngai, P.K.; Walsh, M.P. Inhibition of smooth muscle actin-activated myosin Mg2+-ATPase activity by caldesmon (1984), J. Biol. Chem., 259, 13656-13659.
[Ngai 1985] Ngai, P.K.; Walsh, M.P. Properties of caldesmon isolated from chicken gizzard (1985), Biochem. J., 230, 695-707.
[Ikebe 1990] Ikebe, M.; Reardon, S.; Scott-Woo, G.C.; Zhou, Z.; Koda, Y. Purification and characterization of calmodulin-dependent multifunctional protein kinase from smooth muscle: isolation of caldesmon kinase (1990), Biochemistry, 29, 11242-11248.
[Krymsky 1999] Krymsky, M.A.; Chibalina, M.V.; Shirinsky, V.P.; Marston, S.B.; Vorotnikov, A.V. Evidence against the regulation of caldesmon inhibitory activity by p42/p44erk mitogen-activated protein kinase in vitro and demonstration of another caldesmon kinase in intact gizzard smooth muscle (1999), FEBS Lett., 452, 254-258.
[Nakamura 2005] Nakamura, A.; Hanyuda, Y.; Okagaki, T.; Takagi, T.; Kohama, K. A calmodulin-dependent protein kinase from lower eukaryote Physarum polycephalum (2005), Biochem. Biophys. Res. Commun., 328, 838-844.
[Yamauchi 2005] Yamauchi, T. Neuronal Ca2+/calmodulin-dependent protein kinase II - discovery, progress in a quarter of a century, and perspective: implication for learning and memory (2005), Biol. Pharm. Bull., 28, 1342-1354.
[Zhang 2004] Zhang, T.; Brown, J.H. Role of Ca2+/calmodulin-dependent protein kinase II in cardiac hypertrophy and heart failure (2004), Cardiovasc. Res., 63, 476-486.
[Pan 2005] Pan, F.; Means, A.R.; Liu, J.O. Calmodulin-dependent protein kinase IV regulates nuclear export of Cabin1 during T-cell activation (2005), EMBO J., 24, 2104-2113.
[Rodriguez-Mora 2005b] Rodriguez-Mora, O.; LaHair, M.M.; Howe, C.J.; McCubrey, J.A.; Franklin, R.A. Calcium/calmodulin-dependent protein kinases as potential targets in cancer therapy (2005), Expert Opin. Ther. Targets, 9, 791-808.
[Ishikawa 2003] Ishikawa, Y.; Tokumitsu, H.; Inuzuka, H.; Murata-Hori, M.; Hosoya, H.; Kobayashi, R. Identification and characterization of novel components of a Ca2+/calmodulin-dependent protein kinase cascade in HeLa cells (2003), FEBS Lett., 550, 57-63.
[Song 2004] Song, T.; Hatano, N.; Horii, M.; Tokumitsu, H.; Yamaguchi, F.; Tokuda, M.; Watanabe, Y. Calcium/calmodulin-dependent protein kinase I inhibits neuronal nitric-oxide synthase activity through serine 741 phosphorylation (2004), FEBS Lett., 570, 133-137.
[Oh 2004] Oh, J.S.; Manzerra, P.; Kennedy, M.B. Regulation of the neuron-specific Ras GTPase-activating protein, synGAP, by Ca2+/calmodulin-dependent protein kinase II (2004), J. Biol. Chem., 279, 17980-17988.
[Anderson 2004] Anderson, K.A.; Noeldner, P.K.; Reece, K.; Wadzinski, B.E.; Means, A.R. Regulation and function of the calcium/calmodulin-dependent protein kinase IV/protein serine/threonine phosphatase 2A signaling complex (2004), J. Biol. Chem., 279, 31708-31716.
[Chow 2005] Chow, F.A.; Anderson, K.A.; Noeldner, P.K.; Means, A.R. The autonomous activity of calcium/calmodulin-dependent protein kinase IV is required for its role in transcription (2005), J. Biol. Chem., 280, 20530-20538.
[Valverde 2005] Valverde, R.H.; Tortelote, G.G.; Lemos, T.; Mintz, E.; Vieyra, A. Ca2+/calmodulin-dependent protein kinase II is an essential mediator in the coordinated regulation of electrocyte Ca2+-ATPase by calmodulin and protein kinase A (2005), J. Biol. Chem., 280, 30611-30618.
[Robison 2005] Robison, A.J.; Bass, M.A.; Jiao, Y.; MacMillan, L.B.; Carmody, L.C.; Bartlett, R.K.; Colbran, R.J. Multivalent interactions of calcium/calmodulin-dependent protein kinase II with the postsynaptic density proteins NR2B, densin-180, and alpha-actinin-2 (2005), J. Biol. Chem., 280, 35329-35336.
[Tsui 2005] Tsui, J.; Inagaki, M.; Schulman, H. Calcium/calmodulin-dependent protein kinase II (CaMKII) localization acts in concert with substrate targeting to create spatial restriction for phosphorylation (2005), J. Biol. Chem., 280, 9210-9216.
[Yamagata 2004] Yamagata, Y.; Obata, K. Ca2+/calmodulin-dependent protein kinase II is reversibly autophosphorylated, inactivated and made sedimentable by acute neuronal excitation in rats in vivo (2004), J. Neurochem., 91, 745-754.
[Yamamoto 2005] Yamamoto, H.; Hiragami, Y.; Murayama, M.; Ishizuka, K.; Kawahara, M.; Takashima, A. Phosphorylation of tau at serine 416 by Ca2+/calmodulin-dependent protein kinase II in neuronal soma in brain (2005), J. Neurochem., 94, 1438-1447.
[BRENDA reference 666122] BRENDA reference 666122 
[Hudmon 2005] Hudmon, A.; Lebel, E.; Roy, H.; Sik, A.; Schulman, H.; Waxham, M.N.; De Koninck, P. A mechanism for Ca2+/calmodulin-dependent protein kinase II clustering at synaptic and nonsynaptic sites based on self-association (2005), J. Neurosci., 25, 6971-6983.
[Dhillon 2003] Dhillon, N.K.; Sharma, S.; Khuller, G.K. Biochemical characterization of Ca2+/calmodulin dependent protein kinase from Candida albicans (2003), Mol. Cell. Biochem., 252, 183-191.
[Zhen 2004] Zhen, X.; Goswami, S.; Abdali, S.A.; Gil, M.; Bakshi, K.; Friedman, E. Regulation of cyclin-dependent kinase 5 and calcium/calmodulin-dependent protein kinase II by phosphatidylinositol-linked dopamine receptor in rat brain (2004), Mol. Pharmacol., 66, 1500-1507.
[von Hertzen 2005] von Hertzen, L.S.; Giese, K.P. alpha-Isoform of Ca2+/calmodulin-dependent kinase II autophosphorylation is required for memory consolidation-specific transcription (2005), NeuroReport, 16, 1411-1414.
[Fang 2005] Fang, L.; Wu, J.; Zhang, X.; Lin, Q.; Willis, W.D. Calcium/calmodulin dependent protein kinase II regulates the phosphorylation of cyclic AMP-responsive element-binding protein of spinal cord in rats following noxious stimulation (2005), Neurosci. Lett., 374, 1-4.
[Ma 2004] Ma, L.; Liang, S.; Jones, R.L.; Lu, Y.T. Characterization of a novel calcium/calmodulin-dependent protein kinase from tobacco (2004), Plant Physiol., 135, 1280-1293.
[Li 2006] Li, B.; Dedman, J.R.; Kaetzel, M.A. Nuclear Ca2+/calmodulin-dependent protein kinase II in the murine heart (2006), Biochim. Biophys. Acta, 1763, 1275-1281.
[Takeda 2007] Takeda, H.; Kitaoka, Y.; Hayashi, Y.; Kumai, T.; Munemasa, Y.; Fujino, H.; Kobayashi, S.; Ueno, S. Calcium/calmodulin-dependent protein kinase II regulates the phosphorylation of CREB in NMDA-induced retinal neurotoxicity (2007), Brain Res., 1184, 306-3015.
[Maier 2007] Maier, L.S.; Bers, D.M. Role of Ca2+/calmodulin-dependent protein kinase (CaMK) in excitation-contraction coupling in the heart (2007), Cardiovasc. Res., 73, 631-640.
[Mattiazzi 2007] Mattiazzi, A.; Vittone, L.; Mundina-Weilenmann, C. Ca2+/calmodulin-dependent protein kinase: a key component in the contractile recovery from acidosis (2007), Cardiovasc. Res., 73, 648-656.
[Tsui 2006] Tsui, J.; Malenka, R.C. Substrate localization creates specificity in calcium/calmodulin-dependent protein kinase II signaling at synapses (2006), J. Biol. Chem., 281, 13794-13804.
[Ang 2007] Ang, E.S.; Zhang, P.; Steer, J.H.; Tan, J.W.; Yip, K.; Zheng, M.H.; Joyce, D.A.; Xu, J. Calcium/calmodulin-dependent kinase activity is required for efficient induction of osteoclast differentiation and bone resorption by receptor activator of nuclear factor kappa B ligand (RANKL) (2007), J. Cell. Physiol., 212, 787-795.
[Wagner 2006] Wagner, S.; Dybkova, N.; Rasenack, E.C.; Jacobshagen, C.; Fabritz, L.; Kirchhof, P.; Maier, S.K.; Zhang, T.; Hasenfuss, G.; Brown, J.H.; Bers, D.M.; Maier, L.S. Ca2+/calmodulin-dependent protein kinase II regulates cardiac Na+ channels (2006), J. Clin. Invest., 116, 3127-3138.
[Calderilla-Barbosa 2006] Calderilla-Barbosa, L.; Ortega, A.; Cisneros, B. Phosphorylation of dystrophin Dp71d by Ca2+/calmodulin-dependent protein kinase II modulates the Dp71d nuclear localization in PC12 cells (2006), J. Neurochem., 98, 713-722.
[Uboha 2007] Uboha, N.V.; Flajolet, M.; Nairn, A.C.; Picciotto, M.R. A calcium- and calmodulin-dependent kinase Ialpha/microtubule affinity regulating kinase 2 signaling cascade mediates calcium-dependent neurite outgrowth (2007), J. Neurosci., 27, 4413-4423.
[Ishiguro 2006] Ishiguro, K.; Green, T.; Rapley, J.; Wachtel, H.; Giallourakis, C.; Landry, A.; Cao, Z.; Lu, N.; Takafumi, A.; Goto, H.; Daly, M.J.; Xavier, R.J. Ca2+/calmodulin-dependent protein kinase II is a modulator of CARMA1-mediated NF-kappaB activation (2006), Mol. Cell. Biol., 26, 5497-5508.
[Takemoto-Kimura 2007] Takemoto-Kimura, S.; Ageta-Ishihara, N.; Nonaka, M.; Adachi-Morishima, A.; Mano, T.; Okamura, M.; Fujii, H.; Fuse, T.; Hoshino, M.; Suzuki, S.; Kojima, M.; Mishina, M.; Okuno, H.; Bito, H. Regulation of dendritogenesis via a lipid-raft-associated Ca2+/calmodulin-dependent protein kinase CLICK-III/CaMKIgamma (2007), Neuron, 54, 755-770.
[Gangopadhyay 2008] Gangopadhyay, S.S.; Gallant, C.; Sundberg, E.J.; Lane, W.S.; Morgan, K.G. Regulation of Ca2+/calmodulin kinase II by a small C-terminal domain phosphatase (2008), Biochem. J., 412, 507-516.
[Grueter 2008] Grueter, C.E.; Abiria, S.A.; Wu, Y.; Anderson, M.E.; Colbran, R.J. Differential regulated interactions of calcium/calmodulin-dependent protein kinase II with isoforms of voltage-gated calcium channel beta subunits (2008), Biochemistry, 47, 1760-1767.
[Ishida 2008] Ishida, A.; Sueyoshi, N.; Shigeri, Y.; Kameshita, I. Negative regulation of multifunctional Ca2+/calmodulin-dependent protein kinases: physiological and pharmacological significance of protein phosphatases (2008), Br. J. Pharmacol., 154, 729-740.
[Si 2008] Si, J.; Collins, S.J. Activated Ca2+/calmodulin-dependent protein kinase IIgamma is a critical regulator of myeloid leukemia cell proliferation (2008), Cancer Res., 68, 3733-3742.
[Grant 2008] Grant, P.A.; Best, S.L.; Sanmugalingam, N.; Alessio, R.; Jama, A.M.; Toeroek, K. A two-state model for Ca2+/CaM-dependent protein kinase II (alphaCaMKII) in response to persistent Ca2+ stimulation in hippocampal neurons (2008), Cell Calcium, 44, 465-478.
[Skibinska-Kijek 2008] Skibinska-Kijek, A.; Radwanska, A.; Kossut, M. Alpha calcium/calmodulin dependent protein kinase II in learning-dependent plasticity of mouse somatosensory cortex (2008), Neuroscience, 151, 750-757.
[Deguchi 2008] Deguchi, A.; Hata, M.; Uhara, T.; Yamauchi, T. Domain structure responsible for the different properties between alpha and beta Ca2+/calmodulin-dependent protein kinase II analyzed by their chimera enzymes (2008), Brain Res., 1238, 1-11.
[Aiba 2010] Aiba, T.; Hesketh, G.G.; Liu, T.; Carlisle, R.; Villa-Abrille, M.C.; ORourke, B.; Akar, F.G.; Tomaselli, G.F. Na+ channel regulation by Ca2+/calmodulin and Ca2+/calmodulin-dependent protein kinase II in guinea-pig ventricular myocytes (2010), Cardiovasc. Res., 85, 454-463.
[Monteiro 2008] Monteiro, P.; Gilot, D.; Langouet, S.; Fardel, O. Activation of the aryl hydrocarbon receptor by the calcium/calmodulin-dependent protein kinase kinase inhibitor 7-oxo-7H-benzimidazo[2,1-a]benz[de]isoquinoline-3-carboxylic acid (STO-609) (2008), Drug Metab. Dispos., 36, 2556-2563.
[Luo 2008] Luo, F.; Yang, C.; Chen, Y.; Shukla, P.; Tang, L.; Wang, L.X.; Wang, Z.J. Reversal of chronic inflammatory pain by acute inhibition of Ca2+/calmodulin-dependent protein kinase II (2008), J. Pharmacol. Exp. Ther., 325, 267-275.
[Chen 2009] Chen, Y.; Luo, F.; Yang, C.; Kirkmire, C.M.; Wang, Z.J. Acute inhibition of Ca2+/calmodulin-dependent protein kinase II reverses experimental neuropathic pain in mice (2009), J. Pharmacol. Exp. Ther., 330, 650-659.
[Matsumoto 2008b] Matsumoto, S.; Murozono, M.; Nagaoka, D.; Matsuoka, S.; Takeda, A.; Narita, H.; Watanabe, S.; Isshiki, A.; Watanabe, Y. Isoflurane inhibits protein kinase Cgamma and calcium/calmodulin dependent protein kinase ii-alpha translocation to synaptic membranes in ischemic mice brains (2008), Neurochem. Res., 33, 2302-2309.
[Huynh 2011] Huynh, Q.K.; Pagratis, N. Kinetic mechanisms of Ca++/calmodulin dependent protein kinases (2011), Arch. Biochem. Biophys., 506, 130-136.
[Perrino 2011] Perrino, B.A. Regulation of gastrointestinal motility by Ca2+/calmodulin-stimulated protein kinase II (2011), Arch. Biochem. Biophys., 510, 174-181.
[Choi 2013] Choi, Y.H.; Ann, E.J.; Yoon, J.H.; Mo, J.S.; Kim, M.Y.; Park, H.S. Calcium/calmodulin-dependent protein kinase IV (CaMKIV) enhances osteoclast differentiation via the up-regulation of Notch1 protein stability (2013), Biochim. Biophys. Acta, 1833, 69-79.
[Salzano 2012] Salzano, M.; Rusciano, M.R.; Russo, E.; Bifulco, M.; Postiglione, L.; Vitale, M. Calcium/calmodulin-dependent protein kinase II (CaMKII) phosphorylates Raf-1 at serine 338 and mediates Ras-stimulated Raf-1 activation (2012), Cell Cycle, 11, 2100-2106.
[Nimura 2010] Nimura, T.; Sugiyama, Y.; Sueyoshi, N.; Shigeri, Y.; Ishida, A.; Kameshita, I. A minimum size homologue of Ca2+/calmodulin-dependent protein kinase IV naturally occurring in zebrafish (2010), J. Biochem., 147, 857-865.
[Coultrap 2010] Coultrap, S.J.; Buard, I.; Kulbe, J.R.; DellAcqua, M.L.; Bayer, K.U. CaMKII autonomy is substrate-dependent and further stimulated by Ca2+/calmodulin (2010), J. Biol. Chem., 285, 17930-17937.
[Kukimoto-Niino 2011] Kukimoto-Niino, M.; Yoshikawa, S.; Takagi, T.; Ohsawa, N.; Tomabechi, Y.; Terada, T.; Shirouzu, M.; Suzuki, A.; Lee, S.; Yamauchi, T.; Okada-Iwabu, M.; Iwabu, M.; Kadowaki, T.; Minokoshi, Y.; Yokoyama, S. Crystal structure of the Ca2+/calmodulin-dependent protein kinase kinase in complex with the inhibitor STO-609 (2011), J. Biol. Chem., 286, 22570-22579.
[Ashpole 2012] Ashpole, N.M.; Herren, A.W.; Ginsburg, K.S.; Brogan, J.D.; Johnson, D.E.; Cummins, T.R.; Bers, D.M.; Hudmon, A. Ca2+/calmodulin-dependent protein kinase II (CaMKII) regulates cardiac sodium channel NaV1.5 gating by multiple phosphorylation sites (2012), J. Biol. Chem., 287, 19856-19869.
[Sierra 2013] Sierra, A.; Zhu, Z.; Sapay, N.; Sharotri, V.; Kline, C.F.; Luczak, E.D.; Subbotina, E.; Sivaprasadarao, A.; Snyder, P.M.; Mohler, P.J.; Anderson, M.E.; Vivaudou, M.; Zingman, L.V.; Hodgson-Zingman, D.M. Regulation of cardiac ATP-sensitive potassium channel surface expression by calcium/calmodulin-dependent protein kinase II (2013), J. Biol. Chem., 288, 1568-1581.
[Pandey 2011] Pandey, D.; Gratton, J.P.; Rafikov, R.; Black, S.M.; Fulton, D.J. Calcium/calmodulin-dependent kinase II mediates the phosphorylation and activation of NADPH oxidase 5 (2011), Mol. Pharmacol., 80, 407-415.
[Naz 2016a] Naz, H.; Shahbaaz, M.; Bisetty, K.; Islam, A.; Ahmad, F.; Hassan, M.I. Effect of pH on the structure, function, and stability of human calcium/calmodulin-dependent protein kinase IV: combined spectroscopic and MD simulation studies (2016), Biochem. Cell Biol., 94, 221-228.
[Medvedev 2014] Medvedev, S.; Stein, P.; Schultz, R.M. Specificity of calcium/calmodulin-dependent protein kinases in mouse egg activation (2014), Cell Cycle, 13, 1482-1488.
[Fischer 2013] Fischer, T.H.; Herting, J.; Tirilomis, T.; Renner, A.; Neef, S.; Toischer, K.; Ellenberger, D.; Foerster, A.; Schmitto, J.D.; Gummert, J.; Schoendube, F.A.; Hasenfuss, G.; Maier, L.S.; Sossalla, S. Ca2+/calmodulin-dependent protein kinase II and protein kinase A differentially regulate sarcoplasmic reticulum Ca2+ leak in human cardiac pathology (2013), Circulation, 128, 970-981.
[Magupalli 2013] Magupalli, V.; Mochida, S.; Yan, J.; Jiang, X.; Westenbroek, R.; Nairn, A.; Scheuer, T.; Catterall, W. Ca2+-independent activation of Ca2+/Calmodulin-dependent protein kinase II bound to the C-terminal domain of CaV2.1 calcium channels (2013), J. Biol. Chem., 288, 4637-4648.
[Wang 2019] Wang, W.X.; Lai, F.X.; Wan, P.J.; Fu, Q.; Zhu, T.H. Molecular characterization of Ca2+/calmodulin-dependent protein kinase II isoforms in three rice planthoppers - Nilaparvata lugens, Laodelphax striatellus, and Sogatella furcifera (2019), Int. J. Mol. Sci., 20, 3014 .
[Gocher 2017] Gocher, A.; Azabdaftari, G.; Euscher, L.; Dai, S.; Karacosta, L.; Franke, T.; Edelman, A. Akt activation by Ca2+/calmodulin-dependent protein kinase kinase 2 (CaMKK2) in ovarian cancer cells (2017), J. Biol. Chem., 292, 14188-14204 .
[Hoda 2016] Hoda, N.; Naz, H.; Jameel, E.; Shandilya, A.; Dey, S.; Hassan, M.; Ahmad, F.; Jayaram, B. Curcumin specifically binds to the human calcium-calmodulin-dependent protein kinase IV Fluorescence and molecular dynamics simulation studies (2016), J. Biomol. Struct. Dyn., 34, 572-584 .